Organism: Homo sapiens

Steps (the source gives no order; links and order are inferred where one step's product is used by another):

Step 1: Complex assembly
BARD1 + BRCA1 => BRCA1/BARD1
Where:
  BRCA1/BARD1 = complex of BARD1, BRCA1
PMID: 8944023, 12431996
Followed by: step 6, step 4, step 8, step 13, step 2, step 5, step 9, step 10, protein ubiquitination

Step 2: Complex assembly
BRCA1/BARD1 + CtIP (RBBP8) => BRCA1/BARD1/CTIP {inactive}
Where:
  BRCA1/BARD1/CTIP {inactive} = complex of BARD1, CtIP (RBBP8), BRCA1
PMID: 9811458, 10764811, 9738006
Followed by: step 3, step 7

Step 3: Complex assembly
BRCA1/BARD1/CTIP {inactive} => CtIP (RBBP8) {O-phospho-L-serine at 664, O-phospho-L-serine at 745} + BRCA1/BARD1
Catalyst: ATM {active}
PMID: 10910365
Followed by: step 6, step 4, step 8, step 13, step 2, step 5, step 9, step 10, protein ubiquitination

Step 4: Complex assembly
PCNA + RAD51 + BRCA1/BARD1 => BRCA1/BARD1/RAD51/PCNA
Where:
  BRCA1/BARD1/RAD51/PCNA = complex of BARD1, RAD51, PCNA, BRCA1
PMID: 9267023
Followed by: DNA repair

Step 5: Complex assembly
p53 (TP53) + BRCA1/BARD1 => BRCA1/BARD1/p53
Catalyst: ATR {active}
Positive regulators: the process DNA damage
Where:
  BRCA1/BARD1/p53 = complex of BARD1, BRCA1 {O-phospho-L-serine}, p53 (TP53) {O-phospho-L-serine at 15}
PMID: 15159397
Followed by: G1/S transition of mitotic cell cycle

Step 6
BRCA1/BARD1 => BRCA1/BARD1 {inactive}
Catalyst: CDK2/Cyclin E1
Where:
  BRCA1/BARD1 {inactive} = complex of BARD1 {O-phospho-L-serine at 148, O-phospho-L-serine at 251, O-phospho-L-serine at 288, O-phospho-L-threonine at 299}, BRCA1
  CDK2/Cyclin E1 = complex of Cyclin E1 (CCNE1), CDK2
PMID: 15665273

Step 7: Complex assembly
BRCA1/BARD1/CTIP {inactive} + M/R/N Complex => BRCA1/BARD1/CTIP/M/R/N Complex
Catalyst: ATM {active}
Positive regulators: the process DNA damage
Where:
  M/R/N Complex = complex of Mre11, Rad50, Nbs1 (NBN)
  BRCA1/BARD1/CTIP/M/R/N Complex = complex of BARD1, Mre11, Rad50, Nbs1 (NBN), CtIP (RBBP8), BRCA1
PMID: 16391231

Step 8: Complex assembly
DNA-directed RNA polymerase II holoenzyme + BRCA1/BARD1 => BRCA1/BARD1/DNA-directed RNA polymerase II holoenzyme
Where:
  BRCA1/BARD1/DNA-directed RNA polymerase II holoenzyme = complex of BARD1, BRCA1, DNA-directed RNA polymerase II holoenzyme
PMID: 15886201, 15905410, 12154023

Step 9: Complex assembly
UbcH7 (UBE2L3) + BRCA1/BARD1 => BRCA1/BARD1/UbcH7
Where:
  BRCA1/BARD1/UbcH7 = complex of BARD1, UbcH7 (UBE2L3), BRCA1

Step 10: Complex assembly
UBCH5C (UBE2D3) + BRCA1/BARD1 => BRCA1/BARD1/UbcH5C
Where:
  BRCA1/BARD1/UbcH5C = complex of BARD1, UBCH5C (UBE2D3), BRCA1
PMID: 12732733

Step 11
FA complex => FA complex {active}
Location: nucleus
Catalyst: ATR {active}
Where:
  FA complex = complex of FANCE, FANCC, FANCF, FANCL, FANCG, FANCA
  FA complex {active} = complex of FANCE, FANCC, FANCF, FANCL, FANCG, FANCA
Followed by: step 12

Step 12: Complex assembly
FANCD2 + FA complex {active} [nucleus] => FA complex/FANCD2/Ubiquitin [nucleus]
Where:
  FA complex/FANCD2/Ubiquitin = complex of FANCE, FANCC, FANCF, FANCD2 {active, ubiquitinylated lysine}, FANCL, FANCG, FANCA
Followed by: step 13

Step 13: Transport
FA complex/FANCD2/Ubiquitin [nucleus] => FA complex/FANCD2/Ubiquitin [nuclear speck]
Catalyst: BRCA1/BARD1
PMID: 12354784, 11239454
Followed by: DNA repair

Step 14: Complex assembly
BRCA1 + BACH1 => BRCA1/BACH1
Where:
  BRCA1/BACH1 = complex of BACH1, BRCA1
PMID: 11301010
Followed by: step 15

Step 15: Complex assembly
BARD1 + BRCA1/BACH1 => BRCA1/BACH1/BARD1
Where:
  BRCA1/BACH1/BARD1 = complex of BARD1, BACH1, BRCA1
PMID: 16391231
Followed by: step 16

Step 16: Complex assembly
TopBP1 + BRCA1/BACH1/BARD1 => BRCA1/BACH1/BARD1/TopBP1
Positive regulators: the process DNA damage
Where:
  BRCA1/BACH1/BARD1/TopBP1 = complex of BARD1, BACH1, TopBP1, BRCA1
PMID: 16391231

Step 17
FANCD2 => FANCD2 {active, O-phospho-L-serine at 222, O-phospho-L-serine at 1401, O-phospho-L-serine at 1404, O-phospho-L-serine at 1418}
Catalyst: ATM {active}
PMID: 12612651, 12086603
Followed by: DNA damage checkpoint

Step 18: Complex assembly
BARD1 + CSTF1 => BARD1/CSTF1
Where:
  BARD1/CSTF1 = complex of BARD1, CSTF1
PMID: 10477523
Followed by: step 19, mRNA polyadenylation

Step 19: Complex assembly
BRCA1 + BARD1/CSTF1 => BARD1/CSTF1/BRCA1
Where:
  BARD1/CSTF1/BRCA1 = complex of BARD1, CSTF1, BRCA1
PMID: 11943588, 10477523

Step 20
FANCD2 => FANCD2 {active, O-phospho-L-serine at 222, O-phospho-L-serine at 1401, O-phospho-L-serine at 1404, O-phospho-L-serine at 1418}
Catalyst: ATR {active}
PMID: 14988723
Followed by: DNA damage checkpoint

Step 21: Complex assembly
BARD1 + DNA-PK => BARD1/DNA-PK
Where:
  DNA-PK = complex of DNA-PKcs (PRKDC), Ku70 (XRCC6), Ku80 (XRCC5)
  BARD1/DNA-PK = complex of BARD1, DNA-PKcs (PRKDC), Ku70 (XRCC6), Ku80 (XRCC5)
PMID: 15782130
Followed by: step 22

Step 22: Complex assembly
BARD1/DNA-PK + p53 (TP53) => BARD1/DNA-PK/p53
Where:
  BARD1/DNA-PK/p53 = complex of BARD1, DNA-PKcs (PRKDC), p53 (TP53) {O-phospho-L-serine at 15}, Ku70 (XRCC6), Ku80 (XRCC5)

Step 23: Transport
BARD1 => BARD1 [nucleus]
PMID: 15632137, 14647430

Step 24: Complex assembly
BARD1 + EWS (EWSR1) + EWS-Fli1 => BARD1/EWS + BARD1/EWS-Fli1
Where:
  BARD1/EWS = complex of BARD1, EWS (EWSR1)
  BARD1/EWS-Fli1 = complex of BARD1, EWS-Fli1
PMID: 12183411

Members (30): ATM, ATR, BACH1, BARD1, BRCA1, CCNE1, CDK2, CSTF1, EWSR1, FANCA, FANCC, FANCD2, FANCE, FANCF, FANCG, FANCL, MRE11, NBN, PCNA, PRKDC, Q9BZD1, RAD50, RAD51, RBBP8, TOPBP1, TP53, UBE2D3, UBE2L3, XRCC5, XRCC6

Name of the pathway: BARD1 signaling events
NCI-Nature Pathway Interaction Database bard1pathway

Outcomes:
- protein ubiquitination: positive regulators: BRCA1/BARD1
- G1/S transition of mitotic cell cycle: inhibitors (-): BRCA1/BARD1/p53
- DNA repair: positive regulators: BRCA1/BARD1/RAD51/PCNA
- DNA repair: positive regulators: FA complex/FANCD2/Ubiquitin
- mRNA polyadenylation: inhibitors (-): BARD1/CSTF1
- DNA damage checkpoint: positive regulators: FANCD2 {active, O-phospho-L-serine at 222, O-phospho-L-serine at 1401, O-phospho-L-serine at 1404, O-phospho-L-serine at 1418}